Candidate Homo sapiens genes, from OCR of the figure and alias matching: RHOA, TLR4, TIRAP, MYD88, IRF3

Caption: Mechanisms of p120 mediated regulation of the TLR4 signaling pathway and the RhoA/ROCK signaling pathway
Paper: Functions of p120-catenin in physiology and diseases. Xin Jin, et al. Front Mol Biosci. 2024;11(NA). PMC11532153, F3
Pathway figure: Functions of p120-catenin in physiology and diseases
